CARD8: pathway-derived functional interactions
Reactome functional interaction network. Organism: Homo sapiens.

CARD8 inhibits (-) [inhibition, same complex, shared input] CASP9.
CARD8 inhibits (-) [inhibition] APAF1, CYCS.
CARD8 is acted on by [expression control] FOS, MYC, SIN3A.
CARD8 is functionally linked, without direction, to [same reaction] APIP, AVEN.